SynGO synapse annotation of Ctnna2
GO-CAM causal activity model. Organism: Mus musculus.
Rationale: The paper examines the localization of alphaN-Catenin and Beta-Catenin using pre-embedding immunogold labeling for electron micropscopy. Catenins are cytoplasmatic proteins that bind the Cadherin family of transmembrane proteins. Figure 3: localization in the adult cerebellar nucleus. 3B, 3C: Immunogold staining for alphaN-catenin, showing clusters of alphaN-catenin localized at the synaptic junctions nearby both the pre- the postsynaptic plasma membranes. The clusters appear to be located at the rim of transmitter release zones and are associated with synaptic vesicle clusters (Fig. 3, B and D). Figure 4: analysis at the cerebral cortex: in axo-spinous synapses (Fig. 4 A, C, D), the immunolabeling was bordering the release sites. In axo-dendritic and axo-somatic synapses (4E,F), aN-catenin signals tended to overlap synaptic vesicle clusters. Figure 6 shows immunolabelling for alphaN-catenin in developing brains (P10). The labelling is at both sides of the synapse, associated with contact sites, but more diffused, i.e. not segregates to the borders of the release site. The above findings suggest both a pre- and postsynaptic localization for alphaN-Catenin, with a large portion of the signal localized at the rims of the postsynaptic membrane. *Antibody: NCAT5: 'reacted specifically with aN-catenin but not with alphaE-catenin,'. Experimental description: 'Animals: ICR mice and newly hatched chickens were used'
Gene products: Ctnna2

Annotated activities:
1. activity of Ctnna2 [PMID 8909549]
   occurs in: postsynaptic density, intracellular component (part of cerebellum) [PMID 8909549]
2. activity of Ctnna2 [PMID 8909549]
   occurs in: postsynaptic density, intracellular component (part of cerebral cortex) [PMID 8909549]